Acot5 (Acyl-coenzyme A thioesterase 5, Q6Q2Z6), Mus musculus
============================================================

Lipid metabolism enzyme curated in SwissLipids (SLP:000000531). Curated reactions: 11.

- H2O + decanoyl-CoA => decanoate + H+ + CoA [RHEA:40060]
- octanoyl-CoA + H2O => H+ + CoA + octanoate [RHEA:30144]
- H2O + dodecanoyl-CoA => CoA + H+ + dodecanoate [RHEA:30136]
- tetradecanoyl-CoA + H2O => CoA + H+ + tetradecanoate [RHEA:40120]
- hexadecanoyl-CoA + H2O => CoA + hexadecanoate + H+ [RHEA:16646]
- H2O + octadecanoyl-CoA => CoA + octadecanoate + H+ [RHEA:30140]
- eicosanoyl-CoA + H2O => CoA + H+ + eicosanoate [RHEA:40148]
- (9Z)-octadecenoyl-CoA + H2O => H+ + (9Z)-octadecenoate + CoA [RHEA:40140]
- (9Z,12Z)-octadecadienoyl-CoA + H2O => CoA + H+ + (9Z,12Z)-octadecadienoate [RHEA:40144]
- (5Z,8Z,11Z,14Z)-eicosatetraenoyl-CoA + H2O => CoA + (5Z,8Z,11Z,14Z)-eicosatetraenoate + H+ [RHEA:40152]
- H2O + (9Z)-hexadecenoyl-CoA => CoA + (9Z)-hexadecenoate + H+ [RHEA:40132]